Biosynthesis of bacillibactin in Bacillus subtilis subsp. subtilis str. 168

Organism: Bacillus subtilis subsp. subtilis str. 168 (NCBI taxon 224308)
Biosynthetic class: NRPS, Type I
Locus: AL009126.3, positions 3280293-3293359
Annotation: completeness unknown, quality questionable.

Compounds
bacillibactin: C39H42N6O18, 882.2556 Da; SMILES C[C@@H]1[C@@H](C(=O)O[C@@H]([C@@H](C(=O)O[C@@H]([C@@H](C(=O)O1)NC(=O)CNC(=O)C2=C(C(=CC=C2)O)O)C)NC(=O)CNC(=O)C3=C(C(=CC=C3)O)O)C)NC(=O)CNC(=O)C4=C(C(=CC=C4)O)O; bioactivity: siderophore; database ids pubchem:125349

Genes, in cluster order
mbtH (BSU_31959, CAX52685.1; 69 aa, - strand): stimulator of DhbF tyrosine adenylation activity. predicted role: biosynthetic, additional
dhbF (BSU_31960, CAB15186.3; 2378 aa, - strand): siderophore 2,3-dihydroxybenzoate-glycine-threonine trimeric ester bacillibactin synthetase. predicted role: biosynthetic; domain order Condensation_Starter - AMP-binding - PCP - Condensation_LCL - AMP-binding - PCP - Thioesterase; EC 2.7.7.-, 5.1.1.-
dhbB (BSU_31970, CAB15187.1; 312 aa, - strand): isochorismatase (siderophore specific). predicted role: biosynthetic, additional; domain order PP-binding; EC 3.3.2.1
dhbE (BSU_31980, CAB15188.1; 539 aa, - strand): 2,3-dihydroxybenzoate-AMP ligase. predicted role: biosynthetic, additional; domain order AMP-binding; EC 2.7.7.58, 6.3.2.-
dhbC (BSU_31990, CAB15189.2; 398 aa, - strand): isochorismate synthase (siderophore-specific). predicted role: biosynthetic; domains EntC; EC 5.4.4.2
dhbA (BSU_32000, CAB15190.2; 261 aa, - strand): 2,3-dihydro-2,3-dihydroxybenzoate dehydrogenase. predicted role: biosynthetic; domain order PKS_KR; EC 1.3.1.28
besA (BSU_32010, CAB15191.2; 289 aa, - strand): bacillibactin trilactone hydrolase. predicted role: biosynthetic, additional; domains Peptidase_S9

Assembly line
Modules named Unk have no recorded position, so they may be out of order or listed twice.
Module Unk01 on dhbF (NRPS type1): adenylation selecting glycine [Mass spectrometry [PMID 11112781]]
Module Unk02 on dhbF (NRPS type1): adenylation selecting threonine [Mass spectrometry [PMID 11112781]]
Module Unk03 on dhbE (NRPS type1): adenylation selecting 2,3-dihydroxybenzoic acid [Mass spectrometry [PMID 11112781]]

References: PMID 9384377, PMID 19383706, PMID 11112781